PCL1 (SGD:S000005233)
Organism: Saccharomyces cerevisiae S288C
Type: Gene Ontology causal activity model

Annotated activities:
- PCL1 has cyclin-dependent protein serine/threonine kinase regulator activity; happens during mitotic G1 phase [direct assay: PMID 7973730]
- PCL1 acts in septin ring organization [genetic interaction: PMID 19458192]
- PCL1 acts in regulation of establishment or maintenance of cell polarity [genetic interaction: PMID 17853895]
- PCL1 acts in positive regulation of macroautophagy [mutant phenotype: PMID 20417603]
Other statements:
- PCL1 (located in incipient cellular bud site) [direct assay: PMID 14688790]
- PCL1 (located in nucleus) [direct assay: PMID 14688790]
- PCL1 (part of cyclin-dependent protein kinase holoenzyme complex) [physical interaction: PMID 7973730]